A drug

## Properties
Formula: C6H7BHgO3. C6H6HgO
Exact mass: 636.0320
Mol weight: 633.23

## Efficacy
Antiseptic, Disinfectant

The drug described above: Phenylmercuric borate (INN)
KEGG drug D07209

## Classification
Anatomical Therapeutic Chemical (ATC) classification > D DERMATOLOGICALS > D08 ANTISEPTICS AND DISINFECTANTS > D08A ANTISEPTICS AND DISINFECTANTS > D08AK Mercurial products > D08AK02 Phenylmercuric borate

## Comment
Mercury compound
ATC code: D08AK02

## Cross-references
CAS: 8017-88-7
PubChem: 51091547
